Relations of Homo sapiens NCKAP5L in Comparative Toxicogenomics Database, through Pathway Commons

NCKAP5L is affected by 2,3,7,8-tetrachlorodibenzodioxine [PMID 22574217]; FR900359 [PMID 37730182]; Licochalcone B [PMID 33647349]; Resveratrol [PMID 23557933]; aflatoxin B1 [PMID 27153756]; aristolochic acid A [PMID 33212167]; benzo[a]pyrene [PMID 27901495]; dicrotophos [PMID 28302478]; doxorubicin [PMID 29803840]; ozone [PMID 35430440]; sodium arsenite [PMID 34032870]; urethane [PMID 28818685].